Inner membrane metabolite transport protein YgcS (ygcS, b2771, UniProt Q46909)

Organism: Escherichia coli K-12 MG1655
General function: transmembrane transporter activity

Gene Ontology:
Function: integral component of membrane; plasma membrane; transmembrane transporter activity